(3R)-hydroxy- 5-cis, 7-trans-tetradecadienoyl-CoA (cpd35308) in ModelSEED biochemistry

formula C35H54N7O18P3S, charge -4, mass 985.829; SMILES CCCCCC/C=C/C=C\C[C@@H](O)CC(=O)SCCNC(=O)CCNC(=O)[C@H](O)C(C)(C)COP(=O)([O-])OP(=O)([O-])OC[C@H]1O[C@@H](n2cnc3c(N)ncnc32)[C@H](O)[C@@H]1OP(=O)([O-])[O-]; InChIKey ZZVZPDQTNSJQPZ-VOXMGFCCSA-J

Synonyms: (3R)-hydroxy- 5Z,7E-tetradecadienoyl-CoA

MetaCyc CPD-15686

Consumed in:
- NAD + (3R)-hydroxy- 5-cis, 7-trans-tetradecadienoyl-CoA <=> NADH + H+ + 5-cis, 7-trans-3-oxo-tetradecadienoyl-CoA (rxn42038)
- (3R)-hydroxy- 5-cis, 7-trans-tetradecadienoyl-CoA <=> H2O + 2-trans, 5-cis, 7-trans-tetradecatrienoyl-CoA (rxn43885)